MNXR149840: NDP-glucose:D-fructose 2-alpha-D-glucosyltransferase

Reaction: sucrose + NDP = D-fructose + an NDP-alpha-D-glucose
Not balanced or not checked.
Compounds:
- sucrose (MNXM1104180; chebi:17992), C12H22O11, charge 0, SMILES OC[C@H]1O[C@@](CO)(O[C@H]2O[C@H](CO)[C@@H](O)[C@H](O)[C@H]2O)[C@@H](O)[C@@H]1O
- NDP (MNXM735704; seedM:cpd00354), C5H9O10P2*, charge -2, SMILES [*][C@@H]1O[C@H](COP(=O)([O-])OP(=O)([O-])O)[C@@H](O)[C@H]1O
- D-fructose (MNXM1363862; chebi:37721), C6H12O6, charge 0, SMILES OC[C@H]1OC(O)(CO)[C@@H](O)[C@@H]1O
- an NDP-alpha-D-glucose (MNXM741132; chebi:76533), C11H19O15P2*, charge -2, SMILES [*][C@@H]1O[C@H](COP(=O)([O-])OP(=O)([O-])O[C@H]2O[C@H](CO)[C@@H](O)[C@H](O)[C@H]2O)[C@@H](O)[C@H]1O
EC numbers: 2.4.1.13 (sucrose synthase)

The same reaction in each source database:
- ModelSEED rxn07221 (NDP-glucose:D-fructose 2-alpha-D-glucosyltransferase; R07256): D-Fructose + NDP-glucose = Sucrose + NDP
- ModelSEED rxn39800 (NDP-glucose:D-fructose 2-alpha-D-glucosyltransferase): NDP-glucose + C10906 = Sucrose + NDP
